Respiratory chain complex I, mitochondrial
Mus musculus, CORUM

Complex I is the first multiprotein complex of the OXPHOS system and participates in the formation of a proton gradient across the inner mitochondrial membrane coupled to transfer of electrons from NADH to ubiquinone.

Synonyms: NADH dehydrogenase (EC 1.6.5.3)
Functions: hydrogen transport; respiratory electron transport chain; mitochondrial inner membrane; oxidative phosphorylation; aerobic respiration
Cell line: brain
Purification: cosedimentation through density gradients
Reference: PMID 15591592

Subunits (37):
- mt-Nd2 (NADH dehydrogenase 2, mitochondrial): NADH-ubiquinone oxidoreductase chain 2
- Ndufs5 (NADH:ubiquinone oxidoreductase core subunit S5): NADH dehydrogenase [ubiquinone] iron-sulfur protein 5
- Ndufa9 (NADH:ubiquinone oxidoreductase subunit A9): NADH dehydrogenase [ubiquinone] 1 alpha subcomplex subunit 9, mitochondrial
- Ndufa3 (NADH:ubiquinone oxidoreductase subunit A3): NADH dehydrogenase [ubiquinone] 1 alpha subcomplex subunit 3
- Ndufb3 (NADH:ubiquinone oxidoreductase subunit B3): NADH dehydrogenase [ubiquinone] 1 beta subcomplex subunit 3
- Ndufa8 (NADH:ubiquinone oxidoreductase subunit A8): NADH dehydrogenase [ubiquinone] 1 alpha subcomplex subunit 8
- Ndufb5 (NADH:ubiquinone oxidoreductase subunit B5): NADH dehydrogenase [ubiquinone] 1 beta subcomplex subunit 5, mitochondrial
- Ndufb8 (NADH:ubiquinone oxidoreductase subunit B8): NADH dehydrogenase [ubiquinone] 1 beta subcomplex subunit 8, mitochondrial
- Ndufb6 (NADH:ubiquinone oxidoreductase subunit B6): NADH dehydrogenase [ubiquinone] 1 beta subcomplex subunit 6
- Ndufs4 (NADH:ubiquinone oxidoreductase core subunit S4): NADH dehydrogenase [ubiquinone] iron-sulfur protein 4, mitochondrial
- Ndufa5 (NADH:ubiquinone oxidoreductase subunit A5): NADH dehydrogenase [ubiquinone] 1 alpha subcomplex subunit 5
- Ndufs7 (NADH:ubiquinone oxidoreductase core subunit S7): NADH dehydrogenase [ubiquinone] iron-sulfur protein 7, mitochondrial
- Ndufb9 (NADH:ubiquinone oxidoreductase subunit B9): NADH dehydrogenase [ubiquinone] 1 beta subcomplex subunit 9
- Ndufs8 (NADH:ubiquinone oxidoreductase core subunit S8): NADH dehydrogenase [ubiquinone] iron-sulfur protein 8, mitochondrial
- Coxfa4 (cytochrome c oxidase associated subunit FA4): Cytochrome c oxidase subunit NDUFA4
- Ndufab1 (NADH:ubiquinone oxidoreductase subunit AB1): Acyl carrier protein, mitochondrial
- Ndufa6 (NADH:ubiquinone oxidoreductase subunit A6): NADH dehydrogenase [ubiquinone] 1 alpha subcomplex subunit 6
- Ndufa10 (NADH:ubiquinone oxidoreductase subunit A10): NADH dehydrogenase [ubiquinone] 1 alpha subcomplex subunit 10, mitochondrial
- Ndufs6 (NADH:ubiquinone oxidoreductase core subunit S6): NADH dehydrogenase [ubiquinone] iron-sulfur protein 6, mitochondrial
- mt-Nd5 (NADH dehydrogenase 5, mitochondrial): NADH-ubiquinone oxidoreductase chain 5
- Ndufb7 (NADH:ubiquinone oxidoreductase subunit B7): NADH dehydrogenase [ubiquinone] 1 beta subcomplex subunit 7
- Ndufb11 (NADH:ubiquinone oxidoreductase subunit B11): NADH dehydrogenase [ubiquinone] 1 beta subcomplex subunit 11, mitochondrial
- Mtnd4: NADH-ubiquinone oxidoreductase chain 4
- Ndufs2 (NADH:ubiquinone oxidoreductase core subunit S2): NADH dehydrogenase [ubiquinone] iron-sulfur protein 2, mitochondrial
- Mtnd1: NADH-ubiquinone oxidoreductase chain 1
- Ndufv3 (NADH:ubiquinone oxidoreductase core subunit V3): NADH dehydrogenase
- Ndufa7 (NADH:ubiquinone oxidoreductase subunit A7): NADH dehydrogenase [ubiquinone] 1 alpha subcomplex subunit 7
- Ndufc2 (NADH:ubiquinone oxidoreductase subunit C2): NADH dehydrogenase [ubiquinone] 1 subunit C2
- Ndufa12 (NADH:ubiquinone oxidoreductase subunit A12): NADH dehydrogenase [ubiquinone] 1 alpha subcomplex subunit 12
- Ndufs1 (NADH:ubiquinone oxidoreductase core subunit S1): NADH-ubiquinone oxidoreductase 75 kDa subunit, mitochondrial
- Ndufa13 (NADH:ubiquinone oxidoreductase subunit A13): NADH dehydrogenase [ubiquinone] 1 alpha subcomplex subunit 13
- Ndufs3 (NADH:ubiquinone oxidoreductase core subunit S3): NADH dehydrogenase [ubiquinone] iron-sulfur protein 3, mitochondrial
- Ndufv2 (NADH:ubiquinone oxidoreductase core subunit V2): NADH dehydrogenase [ubiquinone] flavoprotein 2, mitochondrial
- Ndufb10 (NADH:ubiquinone oxidoreductase subunit B10): NADH dehydrogenase [ubiquinone] 1 beta subcomplex subunit 10
- Ndufv1 (NADH:ubiquinone oxidoreductase core subunit V1): NADH dehydrogenase [ubiquinone] flavoprotein 1, mitochondrial
- Ndufa2 (NADH:ubiquinone oxidoreductase subunit A2): NADH dehydrogenase [ubiquinone] 1 alpha subcomplex subunit 2
- Ndufb4 (NADH:ubiquinone oxidoreductase subunit B4): NADH dehydrogenase [ubiquinone] 1 beta subcomplex subunit 4
